Organism: Homo sapiens
Source: miRTarBase
Content: experimentally tested microRNA to target interactions; genes are those of the organism named

Weak evidence from HITS-CLIP, PMID 23313552 (4):
- TRAF3IP2 (TRAF3 interacting protein 2)
- L1CAM (L1 cell adhesion molecule)
- SEMA3F (semaphorin 3F)
- NEGR1 (neuronal growth regulator 1)

Weak evidence from HITS-CLIP, PMID 23824327 (8):
ZYG11B TADA2A GABPB1 PLEKHA2 GAN TOR1AIP1 CYB5D1 SCUBE3

Weak evidence from HITS-CLIP, PMID 27418678 (1):
RABGAP1

Weak evidence from PAR-CLIP, HITS-CLIP, PMID 21572407 (1):
MIS18BP1

Weak evidence from PAR-CLIP, PMID 20371350 (10):
- POLE3 (DNA polymerase epsilon 3, accessory subunit)
- SMIM13 (small integral membrane protein 13)
- USP45 (ubiquitin specific peptidase 45)
- ZBTB16 (zinc finger and BTB domain containing 16)
- PAFAH1B2 (platelet activating factor acetylhydrolase 1b catalytic subunit 2)
- YOD1 (YOD1 deubiquitinase)
- ZNF644 (zinc finger protein 644)
- BCOR (BCL6 corepressor)
- ZNF680 (zinc finger protein 680)
- BTF3L4 (basic transcription factor 3 like 4)

Weak evidence from PAR-CLIP, PMID 21572407 (6):
ELOVL5, LAMTOR3, LCOR, PGM3, RAB10, SPRYD4

Weak evidence from PAR-CLIP, PMID 22012620 (6):
- ADO (2-aminoethanethiol dioxygenase)
- MRTFB (myocardin related transcription factor B)
- PACS1 (phosphofurin acidic cluster sorting protein 1)
- PNN (pinin, desmosome associated protein)
- RNF149 (ring finger protein 149)
- TMC7 (transmembrane channel like 7)

Weak evidence from PAR-CLIP, PMID 22100165 (4):
ENAH GRAMD2B MTIF2 PCDHA6

Weak evidence from PAR-CLIP, PMID 22291592 (1):
ZNF396

Weak evidence from PAR-CLIP, PMID 23446348 (6):
GAS2L3, KBTBD8, NDRG4, SYP, TSR1, ZDHHC5

Weak evidence from PAR-CLIP, PMID 23592263 (7):
- NUFIP2 (nuclear FMR1 interacting protein 2)
- EFHD2 (EF-hand domain family member D2)
- ATF7IP (activating transcription factor 7 interacting protein)
- SLC35F5 (solute carrier family 35 member F5)
- PPP1R15B (protein phosphatase 1 regulatory subunit 15B)
- TAOK1 (TAO kinase 1)
- SLC38A2 (solute carrier family 38 member 2)

Weak evidence from PAR-CLIP, PMID 24398324 (1):
GNA13

Weak evidence from PAR-CLIP, PMID 27292025 (1):
- RRP7A (ribosomal RNA processing 7 homolog A)

microRNA: hsa-miR-3145-3p
